Complex: SCF(COI1) ubiquitin ligase complex, variant CUL2-RBX1B-ASK13
Organism: Arabidopsis thaliana
Complex Portal accession: CPX-1506
Also called: CRL1 complex; Cullin-RING Ligase 1 complex; Cullin-RING ubiquitin Ligase 1 complex; Cullin-Really Interesting New Gene E3 Ligase 1; Cullin-RING E3 ubiquitin ligase 1; SCF-COI1 ubiquitin-ligase complex
Assembly: Heterotetramer

SCF(COI1) is a member of the SCF (Skp1-Cullin-F-box) E3 ubiquitin ligase family, which catalyse the last step of ubiquitination cascade, promoting transfer of ubiquitin from an E2 enzyme to form a covalent bond with a substrate lysine. It perceives jasmonate signal and degrades Jasmonate ZIM Domain (JAZ) proteins, which repress the transcription factor MYC2 (Q39204) that binds to cis-acting elements of jasmonate response genes.

Properties: CUL2 is rigid and elongated and functions as a scaffold in the complex. ASK13 binds to the N-terminal Cullin repeat region 1 of CUL2 (CR1) and acts as an adapter recruiting the F-box protein COI1 which binds jasmonate and the substrate JAZ proteins. RBX1B binds to the C-terminal cullin-homology domain of CUL2 (CH) and recruits the E2 enzyme. N-terminal tri-helical F-box motif of COI1 binds to ASK13 via its C-terminal horseshoe-shaped solenoid domain formed by 18 tandem leucine-rich repeats (LRR). The top surface of the COI1 LRR domain has three long intra-repeat loops (loop-2, loop-12 and loop-14) that are involved in hormone and polypeptide substrate binding. The short Glu200-Val220 sequence of JAZ family protein TIFY10A (Q9LMA8) functions as the JAZ1 degron. Inositol pentakisphosphate functions as a cofactor of COI1 and potentiates jasmonate perception by the complex.

Gene Ontology: SCF ubiquitin ligase complex (GO:0019005); jasmonic acid mediated signaling pathway (GO:0009867); response to jasmonic acid (GO:0009753)

Components:
1. jasmonates (CHEBI:24937), 1 copy
2. zinc(2+) (CHEBI:29105), 3 copies
3. COI1 (Coronatine-insensitive protein 1, UniProt O04197), 1 copy
4. ASK13 (SKP1-like protein 13, UniProt Q9M1X5), 1 copy
5. RBX1B (RING-box protein 1b, UniProt Q9M2B0), 1 copy
6. CUL2 (Cullin-2, UniProt Q9SRZ0), 1 copy

EC: 2.3.2.27
Evidence: biological system reconstruction evidence based on inference from background scientific knowledge used in manual assertion (ECO:0005547)
References: PMID 21554755, PMID 20927106